Modularity of yeast S. cerevisiae for co-culture toolkit development
A molecular toolkit of cross-feeding strains for engineering synthetic yeast communities. Huadong Peng, et al. Nat Microbiol. 2024 Feb 7;9(3). PMC10914607, F2

a, Model yeast S. cerevisiae BY4741 has four auxotrophic markers of histidine, leucine, uracil and methionine, and the yeast prototrophy kit (pHLUM v.2 plasmids)35 can be used to complement the auxotrophic markers. b, Auxotrophic markers in BY4741 can be replaced with functional modules that facilitate co-culture design. We developed 15 knockout strains: ade8Δ, ura3Δ, his3Δ, trp1Δ, tyr1Δ, pha2Δ, aro7Δ, leu2Δ, ilv1Δ, arg4Δ, lys2Δ, ser1Δ, cys4Δ, met14Δ and thr4Δ, which are auxotrophic to adenine, uracil, histidine, tryptophan, tyrosine, phenylalanine, tyrosine and phenylalanine, leucine, valine and isoleucine, arginine, lysine, serine, cysteine, methionine and threonine, respectively (Supplementary Table 1). One marker such as leu2∆ can be used to express different fluorescent proteins such as mTagBFP2, mScarlet-I and sfGFP, which can be used as fluorescent markers. One marker such as his3∆ can be used to express the genes that help the production of exchanged metabolites (emy), which can be used as metabolite donor. One marker such as met15∆ or CRIPSR-cas9 tool can be used to express a heterologous high-value bioproduct synthesis pathway. c, An adenine auxotrophic strain was designed to pair with 13 other auxotrophic strains for co-culture potential in 4 different cross-feeding structures (ade-em I, ade-em II, ade-em III, ade-em IV). The auxotrophs for each metabolite, with and without adenine overproduction (ade4op overexpression) were co-cultured with the adenine auxotroph (ade8Δ) with and without the overexpression of genes involved in the overproduction of the metabolites to identify the syntrophic pairs. d, The maximal OD700 values of co-culture ade-em I and ade-em II within 72 h were ranked from strong to weak. N = 3 biologically independent samples and data are presented as mean ± s.d. One-way ANOVA, followed by Bonferroni’s multiple comparisons test with 95% confidence intervals were performed using GraphPad Prism 9.5.0 software and P values are noted.Source data

Candidate Homo sapiens genes, from OCR of the figure and alias matching: MAX, ETFA, MUC1, CD8A, CD8B, DLEU2, DLEU1
